Curated chemical-gene interactions, Comparative Toxicogenomics Database
Organism: Homo sapiens

Interactions in context:
- the compound binds to and results in decreased activity of CA2 protein (PMID 17826101)
- the compound binds to and results in decreased activity of CA3 protein (PMID 17826101)

Compound: sulfamidochrysoidine (MeSH C003359)
